Schematic diagram displaying the role and mechanism of GPR160 in bone cancer pain
Histone modifications and Sp1 promote GPR160 expression in bone cancer pain within rodent models. Chengfei Xu, et al. EMBO Rep. 2024 Dec;25(12). PMC11624276, F8

The upper panel depicts a low GPR160 level in DRG neuron characterized by histone hypermethylation and hypoacetylation of the Gpr160 promoter region under basal physiological conditions. In the lower panel, the intricate regulatory pathway of GPR160 in peripheral sensitization of neurons is elucidated. Initially, indeterminate intracellular signaling cascades modulate histone hypomethylation and hyperacetylation, facilitating the binding of the transcription factor SP1 to the Gpr160 promoter, thereby inducing the heightened expression of GPR160. Subsequently, GPR160 instigates the reprogramming of neuronal gene expression, ultimately precipitating peripheral neuron sensitization and the onset of BCP. The schematic representation encapsulating these findings was generated utilizing Figdraw

Text mining of the figure suggests these Homo sapiens genes: SP1, GPR160, MME
